Compound: L-Gulonate
KEGG compound C00800
Also called: L-Gulonic acid; Gulonate; Gulonic acid

Properties
Formula: C6H12O7
Exact mass: 196.0583
Mol weight: 196.16

Reactions
L-Gulonate + NADP+ <=> D-Glucuronate + NADPH + H+ (R01481, EC 1.1.1.19, 1.1.1.2)
L-Gulonate + NAD+ <=> 3-Dehydro-L-gulonate + NADH + H+ (R02640, EC 1.1.1.45)
L-Gulono-1,4-lactone + H2O <=> L-Gulonate (R02933, EC 3.1.1.17, 3.1.1.25)
L-Gulonate + NAD+ <=> D-Fructuronate + NADH + H+ (R10848, EC 1.1.1.380)

Pathways
Pentose and glucuronate interconversions (map00040)
Ascorbate and aldarate metabolism (map00053)
Metabolic pathways (map01100)
Biosynthesis of cofactors (map01240)

Modules
Glucuronate pathway (uronate pathway) (M00014)
Ascorbate biosynthesis, animals, glucose-1P => ascorbate (M00129)

Cross-references
CAS: 526-97-6
PubChem: 4058
ChEBI: 13115 16154
PDB-CCD: 2UF[PDBj]
J-GLOBAL: J2.356.740G
